# J20 (galanin analogue)
Type: peptide

Targets:
GAL1 receptor [GALR1] (agonist, selective; pKi 7.6; human; PMID 23600864)
GAL2 receptor [GALR2] (agonist, selective; pKi 8.3; human; PMID 23600864)
GAL3 receptor [GALR3] (agonist, selective; pKi 7.9; human; PMID 23600864)